Organism: Plasmodium falciparum 3D7
Source: Malaria Parasite Metabolic Pathways (MPMP)

Proteins in the map:
- amine oxidase (EC 1.4.3.4): PF3D7_0801900 (lysine-specific histone demethylase, putative); PF3D7_0814500
- demethylase (EC 1.14.11.27): PF3D7_0602800 (jmjc domain-containing protein 2, putative); PF3D7_1211600 (lysine-specific histone demethylase 1, putative)
- Demetylase (EC 1.14.11.27): PF3D7_1122200 (jmjc domain-containing protein 3 , jmjc3)
- methyltransferase (EC 2.1.1.43): PF3D7_1142700 (methyltransferase, putative); PF3D7_1214200 (histone-lysine n-methyltransferase SET5); PF3D7_1221000 (histone-lysine N-methyltransferase, H3 lysine-4 specific); PF3D7_1248100 (methyltransferase, putative); PF3D7_1322100 (set domain-containing protein 2)
- methyltransferase, putative (EC 2.1.1.43): PF3D7_1022100

This is the pathway Protein-lysine methylation and demethylation

Category: Biochemistry > Post-translational - Single amino acid modification
